Pathway figure: Human immune polymorphisms associated with the risk of cryptococcal disease
Paper: Human immune polymorphisms associated with the risk of cryptococcal disease. Chinaemerem U. Onyishi, et al. Immunology. 2022 Feb;165(2):143-157. PMC9426616, F2
Possible Homo sapiens genes, matched automatically to the figure's text: RAF1, SYK, CARD9, MALT1, BCL10, TRAF6, TLR2, TLR6, TLR1, IRAK4, IRAK1, MYD88, TLR4, IRF3, TLR8, TLR9, TLR7, TLR5, TBK1, TLR10, TLR3, TRAF3

Caption: Pattern recognition receptors (PRRs) and their signalling pathways. The recognition of foreign particles is initiated by PRR binding to pathogen‐associated molecular patterns (PAMPs) unique to microbes. Toll‐like receptors (TLRs) recognize a wide range of bacterial, fungal and viral ligands such as lipopolysaccharide (LPS), glycoproteins and nucleic acids. Ligand binding to a TLR activates a signalling cascade that is mediated by the adaptor proteins myeloid differentiation primary response 88 (MyD88) or TIR‐domain‐containing adapter‐inducing interferon‐β (TRIF). The signalling cascade ultimately leads to the activation of transcription factors that induce the expression of proinflammatory cytokines (MyD88‐ and TRIF‐dependent signalling) or type I interferons (TRIF‐dependent signalling). The CLR family is composed of receptors such as Dectin‐1, Dectin‐2, mannose receptor (MR), dendritic cell‐specific ICAM‐3‐grabbing non‐integrin (DC‐SIGN), macrophage inducible C‐type lectin (Mincle) and MBL, which recognize carbohydrate molecules on fungal cells. Ligand binding leads to the phosphorylation of CLRs by spleen tyrosine kinase (SYK) which then drives a signalling cascade involving the caspase recruitment containing protein 9 (CARD9)–B‐cell lymphoma 10 (BCL10)–mucosa‐associated lymphoid tissue lymphoma translocation gene 1 (MALT1) complex. Foreign agents are also recognized by molecules such as IgG and Mannose Binding Lectin (MBL) that bind and opsonize the pathogen promoting efficient host cell recognition and clearance through Fc γ receptors and the complement pathway, respectively. Figure created with BioRender.com
